Pathway: peptidoglycan biosynthesis
Organism: Neisseria lactamica

Class: Cell wall biogenesis

Member: Penicillin-binding protein 1A, gene mrcA, UniProt O87579, EC 2.4.99.28, 3.4.16.4
  [GlcNAc-(1->4)-Mur2Ac(oyl-L-Ala-gamma-D-Glu-L-Lys-D-Ala-D-Ala)](n)-di-trans,octa-cis-undecaprenyl diphosphate + beta-D-GlcNAc-(1->4)-Mur2Ac(oyl-L-Ala-gamma-D-Glu-L-Lys-D-Ala-D-Ala)-di-trans,octa-cis-undecaprenyl diphosphate = [GlcNAc-(1->4)-Mur2Ac(oyl-L-Ala-gamma-D-Glu-L-Lys-D-Ala-D-Ala)](n+1)-di-trans,octa-cis-undecaprenyl diphosphate + di-trans,octa-cis-undecaprenyl diphosphate + H(+) [RHEA:23708]
  Preferential cleavage: (Ac)2-L-Lys-D-Ala-|-D-Ala. Also transpeptidation of peptidyl-alanyl moieties that are N-acyl substituents of D-alanine.
  Location: Cell inner membrane; Single-pass type II membrane protein
